Organism: Homo sapiens
Source: CollecTRI
Content: signed transcription factor to target gene interactions collected from curated and text-mined resources

Activated targets (1):
- E2F1 (E2F transcription factor 1): GEREDB, SIGNOR; PMID 19891787

Repressed targets (4):
- ASCL1 (achaete-scute family bHLH transcription factor 1): TRRUST; PMID 16103883
- PPARG (peroxisome proliferator activated receptor gamma): ExTRI, NTNU curated; PMID 19933841, 24038081
- HES5 (hes family bHLH transcription factor 5): GEREDB; PMID 15893982
- MSC (musculin): GEREDB; PMID 11551980

Targets with no sign in the literature, counted as activated by default (4):
- HNF4A (hepatocyte nuclear factor 4 alpha): ExTRI; PMID 19933841, 24038081
- HTR1A (5-hydroxytryptamine receptor 1A): ExTRI, GEREDB, TRRUST; PMID 18499474
- INS (insulin): ExTRI; PMID 17300753
- LDLR (low density lipoprotein receptor): ExTRI, NTNU curated; PMID 22913986

Transcription factor: HES6 (hes family bHLH transcription factor 6)
